Compound: L-Valyl-tRNA(Val)
KEGG compound C02554

Properties
Formula: C20H30N6O11PR(C5H8O6PR)n

Reactions
Protein <=> L-Valyl-tRNA(Val) (R00168)
ATP + L-Valine + tRNA(Val) <=> AMP + Diphosphate + L-Valyl-tRNA(Val) (R03665, EC 6.1.1.9)

Pathways
Aminoacyl-tRNA biosynthesis (map00970)

Comment
Generic compound in reaction hierarchy

Cross-references
PubChem: 5555
